MetaCyc pathway: phospholipases

5 reactions in ModelSEED biochemistry, ordered through shared intermediates.

1. rxn17860 | RXN-13333.c | H2O + PHOSPHATIDYL-MYO-INOSITOL-45-BISPHOSPHA <=> H+ + Ins(1,4,5)P3 + 1,2-Diacyl-sn-glycerol | EC 3.1.4.11
2. rxn20542 | lecithinase D | H2O + Lecithin <=> H+ + Choline + L-PHOSPHATIDATE | EC 3.1.4.4
3. rxn20584 | phosphatidylcholine 1-acylhydrolase | H2O + Lecithin <=> 2-Acylglycero-Phosphocholines + Fatty-Acids | EC 3.1.1.32
4. rxn20588 | phospholipase A | H2O + Lecithin <=> 2-Lysophosphatidylcholines + Fatty-Acids | EC 3.1.1.4
5. rxn37010 | Clostridium oedematiens beta- and gamma-toxins | H2O + 1,2-dihexadecanoyl-sn-glycero-3-phosphocholine => H+ + Phosphocholine + 1,2-dipalmitoylglycerol | EC 3.1.4.3

Classes: Fatty Acid and Lipid Degradation; Metabolic Clusters; Degradation/Utilization/Assimilation